Organism: Homo sapiens
Assembly: Heterotetramer

Components:
1. RBX1 (E3 ubiquitin-protein ligase RBX1, UniProt P62877), 1 copy
2. SKP1 (S-phase kinase-associated protein 1, UniProt P63208), 1 copy
3. CUL1 (Cullin-1, UniProt Q13616)
4. KDM2A (Lysine-specific demethylase 2A, UniProt Q9Y2K7), 1 copy

EC: 2.3.2.27
PDB structures: 1LDJ
Evidence: biological system reconstruction evidence based on paralogy evidence used in manual assertion (ECO:0005546)
References: PMID 11961546, PMID 15520277, PMID 10945468, PMID 33234069, PMID 33692209

Complex: SCF E3 ubiquitin ligase complex, KDM2A variant
Complex Portal accession: CPX-2538
Also called: SCF-KDM2A complex; SCF-FBXL11 complex; SCF E3 ubiquitin ligase complex, FBXL11 variant

E3 ubiquitin ligase which catalyzes the transfer of ubiquitin from an E2 enzyme to a substrate bound to a substrate receptor by promoting the formation of an isopeptide bond between the Ub carboxy-terminus and specific lysine side chains on the substrate.

Properties: The cullin protein (CUL1) acts as an assembly factor that provides a scaffold for assembly of a RING box-domain protein (RBX1), the adaptor protein (SKP1) and a substrate receptor. CUL1 consists of an N-terminal helical region that adopts a long stalk-like structure and binds the SKP1-F box protein, and a C-terminal globular domain that binds RBX1. CUL1 binds the SKP1-F box protein complex through the N-terminal portion of its first cullin repeat interacting with both SKP1 and the F-box motif

Gene Ontology: ubiquitin binding (GO:0043130); ubiquitin protein ligase activity (GO:0061630); SCF-dependent proteasomal ubiquitin-dependent protein catabolic process (GO:0031146); SCF ubiquitin ligase complex (GO:0019005)